Npc2, Niemann-Pick disease, type C2 (Macaca mulatta)
====================================================

Lipid-related gene in the LIPID MAPS Proteome Database (LMP012998). Gene ID 286898.

Synonyms: re1;
Alternate names: epididymal secretory protein E1; Niemann Pick type C2; epididymal secretory protein 1;
Map Location: 6q31
Summary: an epididymal secretory protein [RGD, Feb 2006]